Organism: Homo sapiens
Source: CORUM
Cell line: HeLa cells
Purification: affinity chromatography technology
Reference: PMID 9687515

Subunits (2):
- IPO7 (importin 7): Importin-7
- RAN (RAN, member RAS oncogene family): GTP-binding nuclear protein Ran

Complex: IPO7-RAN complex
The import receptor IPO7 binds ribosomal proteins such as S7, L5 and L23a only in the absence of RanGTP, i.e. in the cytoplasm, and releases them upon interaction with RanGTP which should happen in the nucleus where the RanGTP concentration is predicted to be high.
Synonyms: RANBP7-RanGTP complex
Functions: nucleus; cytoplasm; ribosomal protein import into nucleus
